beta-sesquiphellandrene synthase
Rhea reaction RHEA:32699

Enzyme classification: EC 4.2.3.123, beta-sesquiphellandrene synthase
Equation: (2E,6E)-farnesyl diphosphate = beta-sesquiphellandrene + diphosphate
Left side:
- (2E,6E)-farnesyl diphosphate [2-trans,6-trans-farnesyl diphosphate(3−)]: CHEBI:175763; formula C15H25O7P2, charge -3; SMILES CC(C)=CCC/C(C)=C/CC/C(C)=C/COP(=O)([O-])OP(=O)([O-])[O-]
Right side:
- beta-sesquiphellandrene [β-sesquiphellandrene]: CHEBI:64361; formula C15H24, charge 0; SMILES C=C1C=C[C@@H]([C@@H](C)CCC=C(C)C)CC1
- diphosphate [diphosphate(3−)]: CHEBI:33019; formula HO7P2, charge -3; SMILES O=P([O-])([O-])OP(=O)([O-])O
Reaction SMILES (left to right): CC(C)=CCC/C(C)=C/CC/C(C)=C/COP(=O)([O-])OP(=O)([O-])[O-]>>[H][C@@]1([C@@H](C)CCC=C(C)C)C=CC(=C)CC1.O=P([O-])([O-])OP(=O)([O-])O
Status: approved, chemically balanced.
Gene Ontology function: GO:0102887 beta-sesquiphellandrene synthase activity
Cross-references: MetaCyc RXN-8430; KEGG R09976

Enzymes curated in Swiss-Prot (4 proteins, 4 organisms):
- Arabidopsis thaliana (Mouse-ear cress): BS, Alpha-barbatene synthase (Q4KSH9; physiological direction left-to-right; experimental; PMID:15918888)
- Hedychium coronarium (White butterfly ginger-lily): TPS8, Monoterpene synthase 8, chloroplastic (U5PZT6; physiological direction left-to-right; experimental; PMID:25056927)
- Sorghum bicolor (Sorghum) (Sorghum vulgare): TPS2, Beta-sesquiphellandrene synthase (C5YHI2; experimental; PMID:21880075)
- Zea mays (Maize): TPS10, (E)-beta-farnesene synthase (Q2NM15; physiological direction left-to-right; experimental; PMID:16418295, PMID:19646721)

Literature: PMID:21880075
